Organism: Homo sapiens

Subunits:
Breast cancer type 1 susceptibility protein (BRCA1, UniProt P38398), EC 6.3.2.-. E3 ubiquitin-protein ligase that specifically mediates the formation of 'Lys-6'-linked polyubiquitin chains and plays a central role in DNA repair by facilitating cellular responses to DNA damage. It is unclear whether it also mediates the formation of other types of polyubiquitin chains. The E3 ubiquitin-protein ligase activity is required for its tumor suppressor function. The BRCA1-BARD1 heterodimer coordinates a diverse range of cellular pathways such as DNA damage repair, ubiquitination and transcriptional regulation to maintain genomic stability. Regulates centrosomal microtubule nucleation. Required for normal cell cycle progression from G2 to mitosis. Required for appropriate cell cycle arrests after ionizing irradiation in both the S-phase and the G2 phase of the cell cycle. Involved in transcriptional regulation of P21 in response to DNA damage. Required for FANCD2 targeting to sites of DNA damage. May function as a transcriptional regulator. Inhibits lipid synthesis by binding to inactive phosphorylated ACACA and preventing its dephosphorylation. Contributes to homologous recombination repair (HRR) via its direct interaction with PALB2, fine-tunes recombinational repair partly through its modulatory role in the PALB2-dependent loading of BRCA2-RAD51 repair machinery at DNA breaks. Component of the BRCA1-RBBP8 complex which regulates CHEK1 activation and controls cell cycle G2/M checkpoints on DNA damage via BRCA1-mediated ubiquitination of RBBP8.
Mothers against decapentaplegic homolog 3 (SMAD3, UniProt P84022). Receptor-regulated SMAD (R-SMAD) that is an intracellular signal transducer and transcriptional modulator activated by TGF-beta (transforming growth factor) and activin type 1 receptor kinases. Binds the TRE element in the promoter region of many genes that are regulated by TGF-beta and, on formation of the SMAD3/SMAD4 complex, activates transcription. Also can form a SMAD3/SMAD4/JUN/FOS complex at the AP-1/SMAD site to regulate TGF-beta-mediated transcription. Has an inhibitory effect on wound healing probably by modulating both growth and migration of primary keratinocytes and by altering the TGF-mediated chemotaxis of monocytes. This effect on wound healing appears to be hormone-sensitive. Regulator of chondrogenesis and osteogenesis and inhibits early healing of bone fractures. Positively regulates PDPK1 kinase activity by stimulating its dissociation from the 14-3-3 protein YWHAQ which acts as a negative regulator.

Enzyme or complex: BRCA1-SMAD3 complex